Relations of Homo sapiens GYG2 in HumanCyc, through Pathway Commons
Pathway Commons derived these pairs by rule from the database's reactions. Any PMIDs belong to those reactions, and may not test the pair.

GYG2 catalyses a step that follows the step catalysed by GALE [PMID 8602861, 8831078, 9346895, 9691087, 9857012, 9973283 and 10 more]; SLC35D2 [PMID 1730575, 3093474, 8602861, 9857012, 10393322, 15082721 and 3 more]; UGP2 [PMID 5348606, 5427280, 8602861, 8631325, 8831078, 9119383 and 10 more].
GYG2 controls consumption of UDP-alpha-D-glucose(2-) [PMID 9857012].
GYG2 controls production of UDP(3-) [PMID 8602861, 9857012, 15238248].